Pathway: dUMP biosynthesis
Organism: Pasteurella multocida (strain Pm70)

Class: Pyrimidine metabolism

Sub-pathway: dUMP from dCTP (dUTP route)
Step 1 of 2: dCTP deaminase, gene dcd (PM0951), UniProt P57891, EC 3.5.4.13
  dCTP + H2O + H(+) = dUTP + NH4(+) [RHEA:22680]
  Evidence for the pathway: by sequence model
Step 2 of 2: Deoxyuridine 5'-triphosphate nucleotidohydrolase, gene dut (PM1154), UniProt P57914, EC 3.6.1.23
  dUTP + H2O = dUMP + diphosphate + H(+) [RHEA:10248]
  Cofactors: Mg(2+)
  Evidence for the pathway: by sequence model
